Pathway: protoporphyrin-IX biosynthesis
Organism: Acidiphilium cryptum (strain JF-5)

Class: Porphyrin-containing compound metabolism

Sub-pathway: coproporphyrinogen-III from 5-aminolevulinate
Step 4 of 4: Uroporphyrinogen decarboxylase, gene hemE (Acry_2475), UniProt A5G1D5, EC 4.1.1.37
  uroporphyrinogen III + 4 H(+) = coproporphyrinogen III + 4 CO2 [RHEA:19865]
  Location: Cytoplasm
  Evidence for the pathway: by sequence model
